Caption: Changes of KEGG pathway metabolites in Cotton Leaves under salt alkali stress. The histogram describes the content of corresponding differential metabolites under the three treatments. The control was white, gray under salt stress and black under alkali stress. Metabolic pathways were constructed according to KEGG (http://www.genome.jp/kegg/) metabolic database.
Paper: Comparative Ionomics and Metabolic Responses and Adaptive Strategies of Cotton to Salt and Alkali Stress. Jiaxin Guo, et al. Front Plant Sci. 2022;13:871387. PMC9084190, F8
Pathway figure: Comparative Ionomics and Metabolic Responses and Adaptive Strategies of Cotton to Salt and Alkali Stress
